SULT2A1: innate immunity interactions
Curated in InnateDB. Organism: Homo sapiens.

STAT3 physically associates with SULT2A1 (physical association). pull down, epithelial cell, embryonic kidney cell line, PMID 21988832
VDR physically associates with SULT2A1 (physical association). chromatin immunoprecipitation assay, hepatocyte, hepatoma cell line, PMID 16357103
VDR physically associates with SULT2A1 promoter (physical association). chromatin immunoprecipitation assay, epithelial cell, colorectal adenocarcinoma cell line, PMID 16357103